MNXR167203: reaction in the MetaNetX namespace

Reaction: 2-hydroxytetracosenoyl-CoA + sphinganine = N-(2-hydroxytetracosenoyl)-sphinganine + CoA
Not balanced or not checked.

The same reaction in each source database:
- Rhea 36767: 2-hydroxytetracosenoyl-CoA + sphinganine = N-(2-hydroxytetracosenoyl)-sphinganine + CoA + H(+)
